Text mining of the figure suggests these Homo sapiens genes: APC, CTNNB1, BCL9

Caption: The canonical Wnt/β-catenin pathway. Off-state; in the absence of a Wnt ligand, β-catenin is bound in a multiprotein degradation complex containing the scaffold protein Axin, the tumour suppressor gene product APC, as well as the kinases CKI and GSK-3β, among others. Upon phosphorylation, β-catenin is ubiquitinated by the β-TrCP–E3-ligase complex and subsequently degraded by the proteasomes. On-state; Wnt ligand associates with FZD and LRP-5/6 co-receptors. This leads to the translocation of Axin to the plasma membrane through direct interaction with LRP-5/6 and Dsh/FZD. β-catenin is released from the multiprotein complex, accumulates in the cytoplasm in a non-phosphorylated form, and subsequently translocates into the nucleus where it promotes transcription of Wnt target genes upon binding to TCF/LEF.
Paper: Wnt Signalling in Implantation, Decidualisation and Placental Differentiation – Review. S. Sonderegger, et al. Placenta. ;31(10):839-847. PMC2963059, F1
Pathway figure: Canonical Wnt/Beta-catenin pathway
